Heterotrimeric GPCR signaling pathway (through G alpha i and pertussis toxin) ( GPCR signaling (pertussis toxin) ) (part 3 of 13)
Source: INOH, through Pathway Commons. Organism: Homo sapiens.
Pathway Commons derived these pairs by rule from the database's reactions. Any PMIDs belong to those reactions, and may not test the pair. Where INOH names a whole class, such as kinases, every member is listed, tested or not.

Relations between its molecules:
Found in complexes with one another: AGTR2, LHB [PMID 14734786].
Found in complexes with one another: AGTR2, LIF [PMID 14734786].
Found in complexes with one another: AGTR2, LTA [PMID 14734786].
Found in complexes with one another: AGTR2, MLN [PMID 14734786].
Found in complexes with one another: AGTR2, MSTN [PMID 14734786].
Found in complexes with one another: AGTR2, NDP [PMID 14734786].
Found in complexes with one another: AGTR2, NGF [PMID 14734786].
Found in complexes with one another: AGTR2, NODAL [PMID 14734786].
Found in complexes with one another: AGTR2, NPPA [PMID 14734786].
Found in complexes with one another: AGTR2, NPY [PMID 14734786].
Found in complexes with one another: AGTR2, NRG1 [PMID 14734786].
Found in complexes with one another: AGTR2, NRG2 [PMID 14734786].
Found in complexes with one another: AGTR2, NRG3 [PMID 14734786].
Found in complexes with one another: AGTR2, NRG4 [PMID 14734786].
Found in complexes with one another: AGTR2, NTF3 [PMID 14734786].
Found in complexes with one another: AGTR2, NTF4 [PMID 14734786].
Found in complexes with one another: AGTR2, OXT [PMID 14734786].
Found in complexes with one another: AGTR2, PDGFA [PMID 14734786].
Found in complexes with one another: AGTR2, PDGFB [PMID 14734786].
Found in complexes with one another: AGTR2, POMC [PMID 14734786].
Found in complexes with one another: AGTR2, PPY [PMID 14734786].
Found in complexes with one another: AGTR2, PRL [PMID 14734786].
Found in complexes with one another: AGTR2, PRLH [PMID 14734786].
Found in complexes with one another: AGTR2, PYY [PMID 14734786].
Found in complexes with one another: AGTR2, SCT [PMID 14734786].
Found in complexes with one another: AGTR2, SHH [PMID 14734786].
Found in complexes with one another: AGTR2, SST [PMID 14734786].
Found in complexes with one another: AGTR2, TAC1 [PMID 14734786].
Found in complexes with one another: AGTR2, TAC3 [PMID 14734786].
Found in complexes with one another: AGTR2, TGFA [PMID 14734786].
Found in complexes with one another: AGTR2, TGFB1 [PMID 14734786].
Found in complexes with one another: AGTR2, TGFB2 [PMID 14734786].
Found in complexes with one another: AGTR2, TGFB3 [PMID 14734786].
Found in complexes with one another: AGTR2, THPO [PMID 14734786].
Found in complexes with one another: AGTR2, TNF [PMID 14734786].
Found in complexes with one another: AGTR2, TNFSF10 [PMID 14734786].
Found in complexes with one another: AGTR2, TRH [PMID 14734786].
Found in complexes with one another: AGTR2, TSHB [PMID 14734786].
Found in complexes with one another: AGTR2, TXLNA [PMID 14734786].
Found in complexes with one another: AGTR2, VEGFA [PMID 14734786].
Found in complexes with one another: AGTR2, VEGFB [PMID 14734786].
Found in complexes with one another: AGTR2, VEGFC [PMID 14734786].
Found in complexes with one another: AGTR2, VEGFD [PMID 14734786].
Found in complexes with one another: AGTR2, VIP [PMID 14734786].
Found in complexes with one another: AGTR2, WNT1 [PMID 14734786].
Found in complexes with one another: AGTR2, WNT10A [PMID 14734786].
Found in complexes with one another: AGTR2, WNT10B [PMID 14734786].
Found in complexes with one another: AGTR2, WNT11 [PMID 14734786].
Found in complexes with one another: AGTR2, WNT16 [PMID 14734786].
Found in complexes with one another: AGTR2, WNT2 [PMID 14734786].
Found in complexes with one another: AGTR2, WNT2B [PMID 14734786].
Found in complexes with one another: AGTR2, WNT3 [PMID 14734786].
Found in complexes with one another: AGTR2, WNT3A [PMID 14734786].
Found in complexes with one another: AGTR2, WNT4 [PMID 14734786].
Found in complexes with one another: AGTR2, WNT5A [PMID 14734786].
Found in complexes with one another: AGTR2, WNT5B [PMID 14734786].
Found in complexes with one another: AGTR2, WNT6 [PMID 14734786].
Found in complexes with one another: AGTR2, WNT7A [PMID 14734786].
Found in complexes with one another: AGTR2, WNT7B [PMID 14734786].
Found in complexes with one another: AGTR2, WNT8A [PMID 14734786].
Found in complexes with one another: AGTR2, WNT8B [PMID 14734786].
Found in complexes with one another: AGTR2, WNT9A [PMID 14734786].
Found in complexes with one another: AGTR2, WNT9B [PMID 14734786].
Found in complexes with one another: CXCR1, GNAI1, GNB3, GNGT2 [PMID 14734786].
Found in complexes with one another: CXCR1, GNAI2, GNB5 [PMID 14734786].
Found in complexes with one another: AGT, CXCR1 [PMID 14734786].
Found in complexes with one another: AREG, CXCR1 [PMID 14734786].
Found in complexes with one another: AVP, CXCR1 [PMID 14734786].
Found in complexes with one another: BDNF, CXCR1 [PMID 14734786].
Found in complexes with one another: BMP10, CXCR1 [PMID 14734786].
Found in complexes with one another: BMP15, CXCR1 [PMID 14734786].
Found in complexes with one another: BMP2, CXCR1 [PMID 14734786].
Found in complexes with one another: BMP3, CXCR1 [PMID 14734786].
Found in complexes with one another: BMP4, CXCR1 [PMID 14734786].
Found in complexes with one another: BMP5, CXCR1 [PMID 14734786].
Found in complexes with one another: BMP6, CXCR1 [PMID 14734786].
Found in complexes with one another: BMP7, CXCR1 [PMID 14734786].
Found in complexes with one another: BMP8B, CXCR1 [PMID 14734786].
Found in complexes with one another: BTC, CXCR1 [PMID 14734786].
Found in complexes with one another: CALCA, CXCR1 [PMID 14734786].
Found in complexes with one another: CALCB, CXCR1 [PMID 14734786].
Found in complexes with one another: CCK, CXCR1 [PMID 14734786].
Found in complexes with one another: CD40LG, CXCR1 [PMID 14734786, 15561601].
Found in complexes with one another: CD80, CXCR1 [PMID 14734786].
Found in complexes with one another: CD86, CXCR1 [PMID 14734786].
Found in complexes with one another: CGA, CXCR1 [PMID 14734786].
Found in complexes with one another: CRH, CXCR1 [PMID 14734786].
Found in complexes with one another: CSF2, CXCR1 [PMID 14734786, 15561601].
Found in complexes with one another: CSF3, CXCR1 [PMID 14734786, 15561601].
Found in complexes with one another: CXCL8, CXCR1 [PMID 14734786, 15561601].
Found in complexes with one another: CXCR1, DBI [PMID 14734786].
Found in complexes with one another: CXCR1, DHH [PMID 14734786].
Found in complexes with one another: CXCR1, DLL1 [PMID 14734786].
Found in complexes with one another: CXCR1, DLL3 [PMID 14734786].
Found in complexes with one another: CXCR1, DLL4 [PMID 14734786].
Found in complexes with one another: CXCR1, EDN1 [PMID 14734786].
Found in complexes with one another: CXCR1, EDN2 [PMID 14734786].
Found in complexes with one another: CXCR1, EDN3 [PMID 14734786].
Found in complexes with one another: CXCR1, EGF [PMID 14734786].
Found in complexes with one another: CXCR1, EPO [PMID 14734786, 15561601].
Found in complexes with one another: CXCR1, EREG [PMID 14734786].
Found in complexes with one another: CXCR1, FASLG [PMID 14734786, 15561601].
Found in complexes with one another: CXCR1, FGF1 [PMID 14734786].
Found in complexes with one another: CXCR1, FGF10 [PMID 14734786].
Found in complexes with one another: CXCR1, FGF11 [PMID 14734786].
Found in complexes with one another: CXCR1, FGF13 [PMID 14734786].
Found in complexes with one another: CXCR1, FGF14 [PMID 14734786].
Found in complexes with one another: CXCR1, FGF16 [PMID 14734786].
Found in complexes with one another: CXCR1, FGF17 [PMID 14734786].
Found in complexes with one another: CXCR1, FGF18 [PMID 14734786].
Found in complexes with one another: CXCR1, FGF19 [PMID 14734786].
Found in complexes with one another: CXCR1, FGF2 [PMID 14734786].
Found in complexes with one another: CXCR1, FGF20 [PMID 14734786].
Found in complexes with one another: CXCR1, FGF21 [PMID 14734786].
Found in complexes with one another: CXCR1, FGF22 [PMID 14734786].
Found in complexes with one another: CXCR1, FGF23 [PMID 14734786].
Found in complexes with one another: CXCR1, FGF3 [PMID 14734786].
Found in complexes with one another: CXCR1, FGF4 [PMID 14734786].
Found in complexes with one another: CXCR1, FGF5 [PMID 14734786].
Found in complexes with one another: CXCR1, FGF6 [PMID 14734786].
Found in complexes with one another: CXCR1, FGF7 [PMID 14734786].
Found in complexes with one another: CXCR1, FGF8 [PMID 14734786].
Found in complexes with one another: CXCR1, FGF9 [PMID 14734786].
Found in complexes with one another: CXCR1, FSHB [PMID 14734786].
Found in complexes with one another: CXCR1, GAL [PMID 14734786].
Found in complexes with one another: CXCR1, GAST [PMID 14734786].
Found in complexes with one another: CXCR1, GCG [PMID 14734786].
Found in complexes with one another: CXCR1, GDF10 [PMID 14734786].
Found in complexes with one another: CXCR1, GDF11 [PMID 14734786].
Found in complexes with one another: CXCR1, GDF2 [PMID 14734786].
Found in complexes with one another: CXCR1, GDF3 [PMID 14734786].
Found in complexes with one another: CXCR1, GDF5 [PMID 14734786].
Found in complexes with one another: CXCR1, GDF6 [PMID 14734786].
Found in complexes with one another: CXCR1, GDF7 [PMID 14734786].
Found in complexes with one another: CXCR1, GDF9 [PMID 14734786].
Found in complexes with one another: CXCR1, GDNF [PMID 14734786].
Found in complexes with one another: CXCR1, GH1 [PMID 14734786].
Found in complexes with one another: CXCR1, GHRH [PMID 14734786].
Found in complexes with one another: CXCR1, GIP [PMID 14734786].
Found in complexes with one another: CXCR1, GNRH1 [PMID 14734786].
Found in complexes with one another: CXCR1, GRP [PMID 14734786].
Found in complexes with one another: CXCR1, HBEGF [PMID 14734786].
Found in complexes with one another: CXCR1, HGF [PMID 14734786].
Found in complexes with one another: CXCR1, IFNA1 [PMID 14734786, 15561601].
Found in complexes with one another: CXCR1, IFNA10 [PMID 14734786, 15561601].
Found in complexes with one another: CXCR1, IFNA13 [PMID 14734786, 15561601].
Found in complexes with one another: CXCR1, IFNA14 [PMID 14734786, 15561601].
Found in complexes with one another: CXCR1, IFNA16 [PMID 14734786, 15561601].
Found in complexes with one another: CXCR1, IFNA17 [PMID 14734786, 15561601].
Found in complexes with one another: CXCR1, IFNA2 [PMID 14734786, 15561601].
Found in complexes with one another: CXCR1, IFNA21 [PMID 14734786, 15561601].
Found in complexes with one another: CXCR1, IFNA4 [PMID 14734786, 15561601].
Found in complexes with one another: CXCR1, IFNA5 [PMID 14734786, 15561601].
Found in complexes with one another: CXCR1, IFNA6 [PMID 14734786, 15561601].
Found in complexes with one another: CXCR1, IFNA7 [PMID 14734786, 15561601].
Found in complexes with one another: CXCR1, IFNA8 [PMID 14734786, 15561601].
Found in complexes with one another: CXCR1, IFNB1 [PMID 14734786, 15561601].
Found in complexes with one another: CXCR1, IFNG [PMID 14734786, 15561601].
Found in complexes with one another: CXCR1, IFNW1 [PMID 14734786, 15561601].
Found in complexes with one another: CXCR1, IGF1 [PMID 14734786].
Found in complexes with one another: CXCR1, IGF2 [PMID 14734786].
Found in complexes with one another: CXCR1, IHH [PMID 14734786].
Found in complexes with one another: CXCR1, IL10 [PMID 14734786, 15561601].
Found in complexes with one another: CXCR1, IL11 [PMID 14734786, 15561601].
Found in complexes with one another: CXCR1, IL12A [PMID 14734786, 15561601].
Found in complexes with one another: CXCR1, IL12B [PMID 14734786, 15561601].
Found in complexes with one another: CXCR1, IL13 [PMID 14734786, 15561601].
Found in complexes with one another: CXCR1, IL15 [PMID 14734786, 15561601].
Found in complexes with one another: CXCR1, IL16 [PMID 14734786, 15561601].
Found in complexes with one another: CXCR1, IL17A [PMID 14734786, 15561601].
Found in complexes with one another: CXCR1, IL18 [PMID 14734786, 15561601].
Found in complexes with one another: CXCR1, IL1A [PMID 14734786, 15561601].
Found in complexes with one another: CXCR1, IL1B [PMID 14734786, 15561601].
Found in complexes with one another: CXCR1, IL3 [PMID 14734786, 15561601].
Found in complexes with one another: CXCR1, IL4 [PMID 14734786, 15561601].
Found in complexes with one another: CXCR1, IL5 [PMID 14734786, 15561601].
Found in complexes with one another: CXCR1, IL6 [PMID 14734786, 15561601].
Found in complexes with one another: CXCR1, IL7 [PMID 14734786, 15561601].
Found in complexes with one another: CXCR1, IL9 [PMID 14734786, 15561601].
Found in complexes with one another: CXCR1, INHA [PMID 14734786].
Found in complexes with one another: CXCR1, INHBA [PMID 14734786].
Found in complexes with one another: CXCR1, INHBB [PMID 14734786].
Found in complexes with one another: CXCR1, INHBC [PMID 14734786].
Found in complexes with one another: CXCR1, INHBE [PMID 14734786].
Found in complexes with one another: CXCR1, INS [PMID 14734786].
Found in complexes with one another: CXCR1, JAG1 [PMID 14734786].
Found in complexes with one another: CXCR1, JAG2 [PMID 14734786].
Found in complexes with one another: CXCR1, KITLG [PMID 14734786, 15561601].
Found in complexes with one another: CXCR1, KNG1 [PMID 14734786].
Found in complexes with one another: CXCR1, LEP [PMID 14734786].
Found in complexes with one another: CXCR1, LHB [PMID 14734786].
Found in complexes with one another: CXCR1, LIF [PMID 14734786, 15561601].
Found in complexes with one another: CXCR1, LTA [PMID 14734786, 15561601].
Found in complexes with one another: CXCR1, MLN [PMID 14734786].
Found in complexes with one another: CXCR1, MSTN [PMID 14734786].
Found in complexes with one another: CXCR1, NDP [PMID 14734786].
Found in complexes with one another: CXCR1, NGF [PMID 14734786].
Found in complexes with one another: CXCR1, NODAL [PMID 14734786].
Found in complexes with one another: CXCR1, NPPA [PMID 14734786].
Found in complexes with one another: CXCR1, NPY [PMID 14734786].
Found in complexes with one another: CXCR1, NRG1 [PMID 14734786].
Found in complexes with one another: CXCR1, NRG2 [PMID 14734786].
Found in complexes with one another: CXCR1, NRG3 [PMID 14734786].
Found in complexes with one another: CXCR1, NRG4 [PMID 14734786].
Found in complexes with one another: CXCR1, NTF3 [PMID 14734786].
Found in complexes with one another: CXCR1, NTF4 [PMID 14734786].
Found in complexes with one another: CXCR1, OXT [PMID 14734786].
Found in complexes with one another: CXCR1, PDGFA [PMID 14734786].
Found in complexes with one another: CXCR1, PDGFB [PMID 14734786].
Found in complexes with one another: CXCR1, POMC [PMID 14734786].
Found in complexes with one another: CXCR1, PPY [PMID 14734786].
Found in complexes with one another: CXCR1, PRL [PMID 14734786].
Found in complexes with one another: CXCR1, PRLH [PMID 14734786].
Found in complexes with one another: CXCR1, PYY [PMID 14734786].
Found in complexes with one another: CXCR1, SCT [PMID 14734786].
Found in complexes with one another: CXCR1, SHH [PMID 14734786].
Found in complexes with one another: CXCR1, SST [PMID 14734786].
Found in complexes with one another: CXCR1, TAC1 [PMID 14734786].
Found in complexes with one another: CXCR1, TAC3 [PMID 14734786].
Found in complexes with one another: CXCR1, TGFA [PMID 14734786].
Found in complexes with one another: CXCR1, TGFB1 [PMID 14734786].
Found in complexes with one another: CXCR1, TGFB2 [PMID 14734786].
Found in complexes with one another: CXCR1, TGFB3 [PMID 14734786].
Found in complexes with one another: CXCR1, THPO [PMID 14734786, 15561601].
Found in complexes with one another: CXCR1, TNF [PMID 14734786, 15561601].
Found in complexes with one another: CXCR1, TNFSF10 [PMID 14734786, 15561601].
Found in complexes with one another: CXCR1, TRH [PMID 14734786].
Found in complexes with one another: CXCR1, TSHB [PMID 14734786].
Found in complexes with one another: CXCR1, TXLNA [PMID 14734786, 15561601].
Found in complexes with one another: CXCR1, VEGFA [PMID 14734786].
Found in complexes with one another: CXCR1, VEGFB [PMID 14734786].
Found in complexes with one another: CXCR1, VEGFC [PMID 14734786].
Found in complexes with one another: CXCR1, VEGFD [PMID 14734786].
Found in complexes with one another: CXCR1, VIP [PMID 14734786].
Found in complexes with one another: CXCR1, WNT1 [PMID 14734786].
Found in complexes with one another: CXCR1, WNT10A [PMID 14734786].
Found in complexes with one another: CXCR1, WNT10B [PMID 14734786].
Found in complexes with one another: CXCR1, WNT11 [PMID 14734786].
Found in complexes with one another: CXCR1, WNT16 [PMID 14734786].
Found in complexes with one another: CXCR1, WNT2 [PMID 14734786].
Found in complexes with one another: CXCR1, WNT2B [PMID 14734786].
Found in complexes with one another: CXCR1, WNT3 [PMID 14734786].
Found in complexes with one another: CXCR1, WNT3A [PMID 14734786].
Found in complexes with one another: CXCR1, WNT4 [PMID 14734786].
Found in complexes with one another: CXCR1, WNT5A [PMID 14734786].
Found in complexes with one another: CXCR1, WNT5B [PMID 14734786].
Found in complexes with one another: CXCR1, WNT6 [PMID 14734786].
Found in complexes with one another: CXCR1, WNT7A [PMID 14734786].
Found in complexes with one another: CXCR1, WNT7B [PMID 14734786].
Found in complexes with one another: CXCR1, WNT8A [PMID 14734786].
Found in complexes with one another: CXCR1, WNT8B [PMID 14734786].
Found in complexes with one another: CXCR1, WNT9A [PMID 14734786].
Found in complexes with one another: CXCR1, WNT9B [PMID 14734786].
Found in complexes with one another: CXCR2, GNAI1, GNB3, GNGT2 [PMID 14734786].
Found in complexes with one another: CXCR2, GNAI2, GNB5 [PMID 14734786].
Found in complexes with one another: AGT, CXCR2 [PMID 14734786].
Found in complexes with one another: AREG, CXCR2 [PMID 14734786].
Found in complexes with one another: AVP, CXCR2 [PMID 14734786].
Found in complexes with one another: BDNF, CXCR2 [PMID 14734786].
Found in complexes with one another: BMP10, CXCR2 [PMID 14734786].
Found in complexes with one another: BMP15, CXCR2 [PMID 14734786].
Found in complexes with one another: BMP2, CXCR2 [PMID 14734786].
Found in complexes with one another: BMP3, CXCR2 [PMID 14734786].
Found in complexes with one another: BMP4, CXCR2 [PMID 14734786].
Found in complexes with one another: BMP5, CXCR2 [PMID 14734786].
Found in complexes with one another: BMP6, CXCR2 [PMID 14734786].
Found in complexes with one another: BMP7, CXCR2 [PMID 14734786].
Found in complexes with one another: BMP8B, CXCR2 [PMID 14734786].
Found in complexes with one another: BTC, CXCR2 [PMID 14734786].
Found in complexes with one another: CALCA, CXCR2 [PMID 14734786].
Found in complexes with one another: CALCB, CXCR2 [PMID 14734786].
Found in complexes with one another: CCK, CXCR2 [PMID 14734786].
Found in complexes with one another: CD40LG, CXCR2 [PMID 14734786, 15561601].
Found in complexes with one another: CD80, CXCR2 [PMID 14734786].
Found in complexes with one another: CD86, CXCR2 [PMID 14734786].
Found in complexes with one another: CGA, CXCR2 [PMID 14734786].
Found in complexes with one another: CRH, CXCR2 [PMID 14734786].
Found in complexes with one another: CSF2, CXCR2 [PMID 14734786, 15561601].
Found in complexes with one another: CSF3, CXCR2 [PMID 14734786, 15561601].
Found in complexes with one another: CXCL8, CXCR2 [PMID 14734786, 15561601].
Found in complexes with one another: CXCR2, DBI [PMID 14734786].
Found in complexes with one another: CXCR2, DHH [PMID 14734786].
Found in complexes with one another: CXCR2, DLL1 [PMID 14734786].
Found in complexes with one another: CXCR2, DLL3 [PMID 14734786].
Found in complexes with one another: CXCR2, DLL4 [PMID 14734786].
Found in complexes with one another: CXCR2, EDN1 [PMID 14734786].
Found in complexes with one another: CXCR2, EDN2 [PMID 14734786].
Found in complexes with one another: CXCR2, EDN3 [PMID 14734786].
Found in complexes with one another: CXCR2, EGF [PMID 14734786].
Found in complexes with one another: CXCR2, EPO [PMID 14734786, 15561601].
Found in complexes with one another: CXCR2, EREG [PMID 14734786].
Found in complexes with one another: CXCR2, FASLG [PMID 14734786, 15561601].
Found in complexes with one another: CXCR2, FGF1 [PMID 14734786].
Found in complexes with one another: CXCR2, FGF10 [PMID 14734786].
Found in complexes with one another: CXCR2, FGF11 [PMID 14734786].
Found in complexes with one another: CXCR2, FGF13 [PMID 14734786].
Found in complexes with one another: CXCR2, FGF14 [PMID 14734786].
Found in complexes with one another: CXCR2, FGF16 [PMID 14734786].
Found in complexes with one another: CXCR2, FGF17 [PMID 14734786].
Found in complexes with one another: CXCR2, FGF18 [PMID 14734786].
Found in complexes with one another: CXCR2, FGF19 [PMID 14734786].
Found in complexes with one another: CXCR2, FGF2 [PMID 14734786].
Found in complexes with one another: CXCR2, FGF20 [PMID 14734786].
Found in complexes with one another: CXCR2, FGF21 [PMID 14734786].
Found in complexes with one another: CXCR2, FGF22 [PMID 14734786].
Found in complexes with one another: CXCR2, FGF23 [PMID 14734786].
Found in complexes with one another: CXCR2, FGF3 [PMID 14734786].
Found in complexes with one another: CXCR2, FGF4 [PMID 14734786].
Found in complexes with one another: CXCR2, FGF5 [PMID 14734786].
Found in complexes with one another: CXCR2, FGF6 [PMID 14734786].
Found in complexes with one another: CXCR2, FGF7 [PMID 14734786].
Found in complexes with one another: CXCR2, FGF8 [PMID 14734786].
Found in complexes with one another: CXCR2, FGF9 [PMID 14734786].
Found in complexes with one another: CXCR2, FSHB [PMID 14734786].
Found in complexes with one another: CXCR2, GAL [PMID 14734786].
Found in complexes with one another: CXCR2, GAST [PMID 14734786].
Found in complexes with one another: CXCR2, GCG [PMID 14734786].
Found in complexes with one another: CXCR2, GDF10 [PMID 14734786].
Found in complexes with one another: CXCR2, GDF11 [PMID 14734786].
Found in complexes with one another: CXCR2, GDF2 [PMID 14734786].
Found in complexes with one another: CXCR2, GDF3 [PMID 14734786].
Found in complexes with one another: CXCR2, GDF5 [PMID 14734786].
Found in complexes with one another: CXCR2, GDF6 [PMID 14734786].
Found in complexes with one another: CXCR2, GDF7 [PMID 14734786].
Found in complexes with one another: CXCR2, GDF9 [PMID 14734786].
Found in complexes with one another: CXCR2, GDNF [PMID 14734786].
Found in complexes with one another: CXCR2, GH1 [PMID 14734786].
Found in complexes with one another: CXCR2, GHRH [PMID 14734786].
Found in complexes with one another: CXCR2, GIP [PMID 14734786].
Found in complexes with one another: CXCR2, GNRH1 [PMID 14734786].
Found in complexes with one another: CXCR2, GRP [PMID 14734786].
Found in complexes with one another: CXCR2, HBEGF [PMID 14734786].
Found in complexes with one another: CXCR2, HGF [PMID 14734786].
Found in complexes with one another: CXCR2, IFNA1 [PMID 14734786, 15561601].
Found in complexes with one another: CXCR2, IFNA10 [PMID 14734786, 15561601].
Found in complexes with one another: CXCR2, IFNA13 [PMID 14734786, 15561601].
Found in complexes with one another: CXCR2, IFNA14 [PMID 14734786, 15561601].
Found in complexes with one another: CXCR2, IFNA16 [PMID 14734786, 15561601].
Found in complexes with one another: CXCR2, IFNA17 [PMID 14734786, 15561601].
Found in complexes with one another: CXCR2, IFNA2 [PMID 14734786, 15561601].
Found in complexes with one another: CXCR2, IFNA21 [PMID 14734786, 15561601].
Found in complexes with one another: CXCR2, IFNA4 [PMID 14734786, 15561601].
Found in complexes with one another: CXCR2, IFNA5 [PMID 14734786, 15561601].
Found in complexes with one another: CXCR2, IFNA6 [PMID 14734786, 15561601].
Found in complexes with one another: CXCR2, IFNA7 [PMID 14734786, 15561601].
Found in complexes with one another: CXCR2, IFNA8 [PMID 14734786, 15561601].
Found in complexes with one another: CXCR2, IFNB1 [PMID 14734786, 15561601].
Found in complexes with one another: CXCR2, IFNG [PMID 14734786, 15561601].
Found in complexes with one another: CXCR2, IFNW1 [PMID 14734786, 15561601].
Found in complexes with one another: CXCR2, IGF1 [PMID 14734786].
Found in complexes with one another: CXCR2, IGF2 [PMID 14734786].
Found in complexes with one another: CXCR2, IHH [PMID 14734786].
Found in complexes with one another: CXCR2, IL10 [PMID 14734786, 15561601].
Found in complexes with one another: CXCR2, IL11 [PMID 14734786, 15561601].
Found in complexes with one another: CXCR2, IL12A [PMID 14734786, 15561601].
Found in complexes with one another: CXCR2, IL12B [PMID 14734786, 15561601].
Found in complexes with one another: CXCR2, IL13 [PMID 14734786, 15561601].
Found in complexes with one another: CXCR2, IL15 [PMID 14734786, 15561601].
Found in complexes with one another: CXCR2, IL16 [PMID 14734786, 15561601].
Found in complexes with one another: CXCR2, IL17A [PMID 14734786, 15561601].
Found in complexes with one another: CXCR2, IL18 [PMID 14734786, 15561601].
Found in complexes with one another: CXCR2, IL1A [PMID 14734786, 15561601].
Found in complexes with one another: CXCR2, IL1B [PMID 14734786, 15561601].
Found in complexes with one another: CXCR2, IL3 [PMID 14734786, 15561601].
Found in complexes with one another: CXCR2, IL4 [PMID 14734786, 15561601].
Found in complexes with one another: CXCR2, IL5 [PMID 14734786, 15561601].
Found in complexes with one another: CXCR2, IL6 [PMID 14734786, 15561601].
Found in complexes with one another: CXCR2, IL7 [PMID 14734786, 15561601].
Found in complexes with one another: CXCR2, IL9 [PMID 14734786, 15561601].
Found in complexes with one another: CXCR2, INHA [PMID 14734786].
Found in complexes with one another: CXCR2, INHBA [PMID 14734786].
Found in complexes with one another: CXCR2, INHBB [PMID 14734786].
Found in complexes with one another: CXCR2, INHBC [PMID 14734786].
Found in complexes with one another: CXCR2, INHBE [PMID 14734786].
Found in complexes with one another: CXCR2, INS [PMID 14734786].
Found in complexes with one another: CXCR2, JAG1 [PMID 14734786].
Found in complexes with one another: CXCR2, JAG2 [PMID 14734786].
Found in complexes with one another: CXCR2, KITLG [PMID 14734786, 15561601].
Found in complexes with one another: CXCR2, KNG1 [PMID 14734786].
Found in complexes with one another: CXCR2, LEP [PMID 14734786].
Found in complexes with one another: CXCR2, LHB [PMID 14734786].
Found in complexes with one another: CXCR2, LIF [PMID 14734786, 15561601].
Found in complexes with one another: CXCR2, LTA [PMID 14734786, 15561601].
Found in complexes with one another: CXCR2, MLN [PMID 14734786].
Found in complexes with one another: CXCR2, MSTN [PMID 14734786].
Found in complexes with one another: CXCR2, NDP [PMID 14734786].
Found in complexes with one another: CXCR2, NGF [PMID 14734786].
Found in complexes with one another: CXCR2, NODAL [PMID 14734786].
Found in complexes with one another: CXCR2, NPPA [PMID 14734786].
Found in complexes with one another: CXCR2, NPY [PMID 14734786].
Found in complexes with one another: CXCR2, NRG1 [PMID 14734786].
Found in complexes with one another: CXCR2, NRG2 [PMID 14734786].
Found in complexes with one another: CXCR2, NRG3 [PMID 14734786].
Found in complexes with one another: CXCR2, NRG4 [PMID 14734786].
Found in complexes with one another: CXCR2, NTF3 [PMID 14734786].
Found in complexes with one another: CXCR2, NTF4 [PMID 14734786].
Found in complexes with one another: CXCR2, OXT [PMID 14734786].
Found in complexes with one another: CXCR2, PDGFA [PMID 14734786].
Found in complexes with one another: CXCR2, PDGFB [PMID 14734786].
Found in complexes with one another: CXCR2, POMC [PMID 14734786].
Found in complexes with one another: CXCR2, PPY [PMID 14734786].
Found in complexes with one another: CXCR2, PRL [PMID 14734786].
Found in complexes with one another: CXCR2, PRLH [PMID 14734786].
Found in complexes with one another: CXCR2, PYY [PMID 14734786].
Found in complexes with one another: CXCR2, SCT [PMID 14734786].
Found in complexes with one another: CXCR2, SHH [PMID 14734786].
Found in complexes with one another: CXCR2, SST [PMID 14734786].
Found in complexes with one another: CXCR2, TAC1 [PMID 14734786].
Found in complexes with one another: CXCR2, TAC3 [PMID 14734786].
Found in complexes with one another: CXCR2, TGFA [PMID 14734786].
Found in complexes with one another: CXCR2, TGFB1 [PMID 14734786].
Found in complexes with one another: CXCR2, TGFB2 [PMID 14734786].
Found in complexes with one another: CXCR2, TGFB3 [PMID 14734786].
Found in complexes with one another: CXCR2, THPO [PMID 14734786, 15561601].
Found in complexes with one another: CXCR2, TNF [PMID 14734786, 15561601].
Found in complexes with one another: CXCR2, TNFSF10 [PMID 14734786, 15561601].
Found in complexes with one another: CXCR2, TRH [PMID 14734786].
Found in complexes with one another: CXCR2, TSHB [PMID 14734786].
Found in complexes with one another: CXCR2, TXLNA [PMID 14734786, 15561601].
Found in complexes with one another: CXCR2, VEGFA [PMID 14734786].
Found in complexes with one another: CXCR2, VEGFB [PMID 14734786].
Found in complexes with one another: CXCR2, VEGFC [PMID 14734786].
Found in complexes with one another: CXCR2, VEGFD [PMID 14734786].
Found in complexes with one another: CXCR2, VIP [PMID 14734786].
Found in complexes with one another: CXCR2, WNT1 [PMID 14734786].
Found in complexes with one another: CXCR2, WNT10A [PMID 14734786].
Found in complexes with one another: CXCR2, WNT10B [PMID 14734786].
Found in complexes with one another: CXCR2, WNT11 [PMID 14734786].
Found in complexes with one another: CXCR2, WNT16 [PMID 14734786].
Found in complexes with one another: CXCR2, WNT2 [PMID 14734786].
Found in complexes with one another: CXCR2, WNT2B [PMID 14734786].
Found in complexes with one another: CXCR2, WNT3 [PMID 14734786].
Found in complexes with one another: CXCR2, WNT3A [PMID 14734786].
Found in complexes with one another: CXCR2, WNT4 [PMID 14734786].
Found in complexes with one another: CXCR2, WNT5A [PMID 14734786].
Found in complexes with one another: CXCR2, WNT5B [PMID 14734786].
Found in complexes with one another: CXCR2, WNT6 [PMID 14734786].